Reaction: L-seryl-[tau protein] + ATP = O-phospho-L-seryl-[tau protein] + ADP
Not balanced or not checked.

The same reaction in each source database:
- Rhea: L-seryl-[tau protein] + ATP = O-phospho-L-seryl-[tau protein] + ADP + H(+)

Names: [tau protein] kinase
EC numbers: 2.7.11.26 ([tau protein] kinase)
Source identifiers: Rhea 12801
MetaNetX MNXR165559
